Type: synthetic organic

Targets:
1. activin A receptor type 1B [ACVR1B] (inhibitor, inhibition; pIC50 7.1; human; PMID 29467918)
2. bone morphogenetic protein receptor type IB [BMPR1B] (inhibitor, inhibition; pIC50 6.3; human; PMID 29467918)
3. transforming growth factor beta receptor 1 [TGFBR1] (inhibitor, inhibition; pIC50 6.8; human; PMID 29467918)
4. transforming growth factor beta receptor 1 [TGFBR1] (inhibitor, inhibition; pIC50 7.2; human)
5. transforming growth factor beta receptor 2 [TGFBR2] (inhibitor, inhibition; pIC50 6.7; human; PMID 29467918)

Ligand: galunisertib